Possible Homo sapiens genes, matched automatically to the figure's text: JPH3, IKBKB, UBE2D3, CAMK2G, NFKB1, FOXH1, SMAD4, SMAD3, PIAS3, TOB1, GSK3B, NCOA6, NFKBIB, AR, NOTCH4, RSF1, CREBBP, CEBPB, PRKAR1B, UBE2I

Caption: Enriched pathways and GO functional annotations are: (a) NFκB signaling pathway p=7.03e-05. (b) TGF beta signaling pathway p=1.88e-06. Figure legends are same as the ones in .
Paper: INTEGRATIVE NETWORK ANALYSIS TO IDENTIFY ABERRANT PATHWAY NETWORKS IN OVARIAN CANCER. LI CHEN, et al. Pac Symp Biocomput. :31-42. PMC3608394, F7
Pathway figure: Enriched pathways and GO functional annotations are: (a) NFKB signaling pathway p=7.03e-05
